TFIID subcomplex, testis-specific
Mus musculus, CORUM

Functions: DNA-templated transcription, initiation; regulation of RNA biosynthetic process; regulation of transcription, DNA-templated; DNA binding; gamete generation; nucleus
Cell line: male gonad (testis)
Purification: two hybrid
Reference: PMID 12665565

Subunits (2):
- Taf1 (TATA-box binding protein associated factor 1): Transcription initiation factor TFIID subunit 1
- Taf7l (TATA-box binding protein associated factor 7 like): Transcription initiation factor TFIID subunit 7-like
